Pathway figure: The HGF/c-Met axis by glycoconjugates
Paper: Structural and Functional Insight Into the Glycosylation Impact Upon the HGF/c-Met Signaling Pathway. Xinyue Hu, et al. Front Cell Dev Biol. 2020;8:490. PMC7314907, F2
Text mining of the figure suggests these Homo sapiens genes: HPSE, HGF, SLTM

Caption: Regulation of the HGF/c-Met axis by glycoconjugates. HSPGs and gangliosides in the local cellular environment are able to regulate HGF/c-Met activity. Anchored HGF are released from HS chains of HSPGs upon the cleavage by HPSE, which mediates the interaction between HGF and c-Met. Regulation of the HGF/c-Met by gangliosides is critically determined by the composition of the ganglioside glycan chains.
